Organism: Homo sapiens
Source: UniProt family, family

Members (3):
1. KCNAB1, KCNAB2, KCNAB3

Category: Shaker potassium channel beta subunit